Pathway figure: ADRB2 serves as a novel biomarker and attenuates alcoholic hepatitis via the SIRT1/PGC-1A/PPARA pathway: integration of WGCNA, machine learning and experimental validation
Paper: ADRB2 serves as a novel biomarker and attenuates alcoholic hepatitis via the SIRT1/PGC-1α/PPARα pathway: integration of WGCNA, machine learning and experimental validation. Li Song, et al. Front Pharmacol. 2024;15(NA). PMC11617210, F10
Candidate Homo sapiens genes, from OCR of the figure and alias matching: ADRB2, SIRT1, PPARA, CCL2, CXCL8, CXCL10

Caption: Schematic diagram illustrating the mechanism by which excessive alcohol intake inhibits the ADRB2-SIRT1/PGC-1α/PPARα signaling pathway and aggravates alcoholic hepatitis
